Increase, Hepatic intracellular active glucocorticoids leads to Increase, Glucocorticoid receptor activation
Key event relationship 3742, AOP-Wiki
Upstream event: Increase, Hepatic intracellular active glucocorticoids
Downstream event: Increase, Glucocorticoid receptor activation

Part of:
- Increased 11β-Hydroxysteroid dehydrogenase type 1 activity leading to MASLD progression via insulin resistance-associated mitochondrial dysfunction (AOP 624)
- Increased 11β-Hydroxysteroid dehydrogenase type 1 activity leading to MASLD progression via insulin resistance-associated oxidative stress (AOP 625)
- Increased 11β-Hydroxysteroid dehydrogenase type 1 activity leading to MASLD progression via insulin resistance-associated endoplasmic reticulum stress (AOP 626)
- Increased 11β-Hydroxysteroid dehydrogenase type 1 activity leading to MASLD progression via lipogenesis-associated mitochondrial dysfunction (AOP 627)
- Increased 11β-Hydroxysteroid dehydrogenase type 1 activity leading to MASLD progression via lipogenesis-associated oxidative stress (AOP 628)
- Increased 11β-Hydroxysteroid dehydrogenase type 1 activity leading to MASLD progression via lipogenesis-associated endoplasmic reticulum stress (AOP 629)